fusicocca-2,10(14)-diene-8beta,16-diol (cpd33654) in ModelSEED biochemistry

formula C20H32O2, charge 0, mass 304.472; SMILES CC(C)C1=C2CC(O)[C@H](C)[C@@H]3CCC(CO)=C3C[C@@]2(C)CC1; InChIKey UREKQFMFIHKFME-HFEWRTIOSA-N

MetaCyc CPD-16827

Formed in:
- Fusicocca-2,10(14)-diene => fusicocca-2,10(14)-diene-8beta,16-diol (rxn46669)
- O2 + Reduced flavin + fusicocca-2,10(14)-diene-8beta-ol <=> H2O + H+ + Flavin + fusicocca-2,10(14)-diene-8beta,16-diol (rxn48277)
Consumed in:
- O2 + 2-Oxoglutarate + fusicocca-2,10(14)-diene-8beta,16-diol => CO2 + Succinate + fusicocca-1,10(14)-diene-3,8beta,16-triol (rxn42402)
- O2 + 2-Oxoglutarate + fusicocca-2,10(14)-diene-8beta,16-diol => H2O + CO2 + Succinate + 8beta-hydroxyfusicocca-1,10(14)-diene-16-al (rxn45567)